A lipid-related gene of Macaca mulatta (LIPID MAPS Proteome Database).

Summary: has similarity to class I major histocompatibility complex (MHC) antigens [RGD, Feb 2006]

This is Azgp1, alpha-2-glycoprotein 1, zinc-binding (Macaca mulatta).